A drug

Properties:
  Formula: C18H24N2O5S
  Exact mass: 380.1406
  Mol weight: 380.46

Efficacy:
  Antihypertansive, alpha1/beta-Adrenergic receptor antagonist

Targets:
  ADRA1
  ADRB1
  ADRB2

Pathways of the targets:
  Calcium signaling pathway (hsa04020)
  cGMP-PKG signaling pathway (hsa04022)
  cAMP signaling pathway (hsa04024)
  Neuroactive ligand-receptor interaction (hsa04080)
  Adrenergic signaling in cardiomyocytes (hsa04261)
  Vascular smooth muscle contraction (hsa04270)

Class:
  Cardiovascular agent
  DG01466  Adrenergic receptor antagonist
  DG03180  alpha1 and beta-Adrenergic receptor antagonist
  DG03231  Antihypertensive
  DG03180  alpha1 and beta-Adrenergic receptor antagonist

Name of this drug: Amosulalol (INN)
KEGG drug D07451

Classification:
  Drug groups > Cardiovascular agent > DG01466  Adrenergic receptor antagonist > DG03180  alpha1 and beta-Adrenergic receptor antagonist > DG01302  Amosulalol
  Drug groups > Cardiovascular agent > DG03231  Antihypertensive > DG03180  alpha1 and beta-Adrenergic receptor antagonist > DG01302  Amosulalol
  Target-based classification of drugs > G Protein-coupled receptors > Rhodopsin family > Adrenaline > ADRA1
  Target-based classification of drugs > G Protein-coupled receptors > Rhodopsin family > Adrenaline > ADRB1
  Target-based classification of drugs > G Protein-coupled receptors > Rhodopsin family > Adrenaline > ADRB2

Comment:
  Chemical structure group: DG01302
  Product (DG01302): D01469<JP>

Cross-references:
  CAS: 85320-68-9
  PubChem: 51091782
  LigandBox: D07451
  NIKKAJI: J369.630H
